A drug

Properties
* Formula: C17H16FN6O6P
* Exact mass: 450.0853
* Mol weight: 450.3177

Efficacy
* Antibacterial, Protein biosynthesis inhibitor

Targets
* 50S ribosomal subunit

Class
* Antibacterial
* DG01789  Oxazolidinone antibiotic

This drug is Tedizolid phosphate (JAN/USAN).
KEGG drug D09686
Also called: Torezolid phosphate; Sivextro (TN)

Classification
* Anatomical Therapeutic Chemical (ATC) classification > J ANTIINFECTIVES FOR SYSTEMIC USE > J01 ANTIBACTERIALS FOR SYSTEMIC USE > J01X OTHER ANTIBACTERIALS > J01XX Other antibacterials > J01XX11 Tedizolid
* USP drug classification > Antibacterials > Antibacterials, Other > Tedizolid
* Therapeutic category of drugs in Japan > 6  Agents against pathologic organisms and parasites > 62  Chemotherapeutics > 624  Synthetic antibacterials > 6249  Others
* Drug groups > Antibacterial > DG01789  Oxazolidinone antibiotic > DG01442  Tedizolid
* Antimicrobials > Antibacterials > Protein biosynthesis inhibitor > Oxazolidinone
* New drug approvals in the USA [br08319.html] > New molecular entities and new therapeutic biological products
* New drug approvals in Europe [br08329.html] > European public assessment reports (EPAR) authorised medicine
* New drug approvals in Japan [br08318.html] > Drugs with new active ingredients
* New drug approvals in the USA, Europe and Japan [br08328.html] > Approval dates by FDA, EMA and PMDA

Comment
* Therapeutic category: 6249
* ATC code: J01XX11
* Chemical structure group: DG01442
* Product (DG01442): D09686<JP/US>

Cross-references
* CAS: 856867-55-5
* PubChem: 124490426
* ChEBI: 83326
* LigandBox: D09686
